BTN3A3: pathway-derived functional interactions
Reactome functional interaction network. Organism: Homo sapiens.

- BTN3A3 is acted on by [expression control] PRDM1.